L-homocysteine biosynthesis in Granulibacter bethesdensis (strain ATCC BAA-1260 / CGDNIH1)

Class: Amino-acid biosynthesis

Sub-pathway: L-homocysteine from S-adenosyl-L-homocysteine
Step 1 of 1: Adenosylhomocysteinase, gene ahcY (GbCGDNIH1_0064), UniProt Q0BW40, EC 3.13.2.1
  S-adenosyl-L-homocysteine + H2O = L-homocysteine + adenosine [RHEA:21708]
  Cofactors: NAD(+)
  Location: Cytoplasm
  Evidence for the pathway: by sequence model
